Complex: Nuclear exosome
Organism: Drosophila melanogaster
Complex Portal accession: CPX-2595

3' to 5' exo- and endoribonuclease complex that is involved in RNA maturation and degradation which include the removal of unstable and aberrant transcripts and may also regulate the levels of specific transcripts in response to environmental factors. Restricted to processing linear and circular single-stranded RNAs only. RNAs with complex secondary structures, particularly at the 3' end of the molecule, may have to be unwound or pre-processed by cofactors prior to entering the complex. Although some RNAs may be targeted directly to the catalytic subunits, the majority of substrates enter the barrel-like structure of the exosome through a pore at the centre of the cap and are threaded through the central channel in a 3' to 5' orientation. The ribonuclease activity of the catalytic subunits facilitates the degradation process. Two different exosomes exist in yeast, one found in the nucleus and nucleolus (this complex), the other form is lacking the RRP6 subunit and is found in the cytosol (CPX-603). The nuclear/nucleolar RNA exosome is involved in a) proper maturation of most RNA species such as intron-removal from pre-mRNAs and tRNA precursors and rRNA, snRNA, snoRNA, lncRNA and enhancer RNA processing, especially the removal of their 3-prime ends, b) the elimination of RNA processing by-products and non-coding, cryptic transcripts, such as upstream antisense RNA species (uaRNA), enhancer RNAs (eRNAs), heterochromatin-forming repetitive elements (ribosomal DNA repeats and centromeres) and long non-coding RNAs, c) the elimination of mRNAs with processing defects and mRNAs that fail to undergo proper splicing or 3′ end formation and d) gene expression either by mRNA processing or coordination of intron retention leading to regulation of decay of otherwise intact mRNAs. Nuclear exosome activity therefore limits or excludes export of target RNAs to the cytoplasm. Possibly also involved in the degradation of mRNAs with defects in their co-transcriptional packaging into ribonucleoprotein particles (mRNPs), retention of aberrant transcripts on the chromatin and transcription termination or DNA damage repair processes.

Properties: The RNA exosome contains a catalytically inactive but evolutionarily conserved core complex of 9 subunits (Exo-9). This barrel-shaped Exo-9 is formed by a hexameric ring of RNase PH domain-containing subunits and a peripheral cap consisting of S1 domain-containing components CSL4, RRP4 and RRP40 located on the top of the ring structure. Exo-9 has no exoribonuclease activity but facilitates the binding and presentation of RNA for ribonucleolysis and serves as a scaffold for the association with the catalytic subunits. Full ribonuclease activity is only achieved when DIS3 (RRP44) and RRP6 bind to the base of Exo-9 and to its cap-side, respectively.

Gene Ontology: 3'-5'-exoribonuclease activity (GO:0000175); exosome (RNase complex) (GO:0000178); single-stranded RNA binding (GO:0003727); nucleus (GO:0005634); RNA catabolic process (GO:0006401)

Components:
1. Rrp42 (UniProt Q29QQ9)
2. Rrp40 (Exosome complex component RRP40, UniProt Q8IPX7)
3. Rrp45 (UniProt Q8T4A9)
4. Dis3 (UniProt Q9VC93)
5. Rrp6 (Exosome complex component 10 homolog, UniProt Q9VFF3)
6. Rrp46 (UniProt Q9VGZ2)
7. Ski6 (UniProt Q9VK19)
8. Csl4 (UniProt Q9VKJ4)
9. Mtr3 (UniProt Q9VW53)
10. Rrp4 (UniProt Q9W1M9)

EC: 3.1.13, 3.1.26
Evidence: biological system reconstruction evidence based on inference from background scientific knowledge used in manual assertion (ECO:0005547)
References: PMID 26389589, PMID 20185544